An enzyme

Name of this enzyme: Transferred to 3.2.1.147
EC 3.2.3.1
Class: Hydrolases > Glycosylases > Hydrolysing S-glycosyl compounds (deleted sub-subclass)

[Comment]
  Transferred entry: thioglucosidase. Now EC 3.2.1.147, thioglucosidase

[History]
  EC 3.2.3.1 created 1972, deleted 2001
